Metabolic pathways for acetyl-CoA generation in Gibberella zeae
Functional Analyses of Two Acetyl Coenzyme A Synthetases in the Ascomycete Gibberella zeae. Seunghoon Lee, et al. Eukaryot Cell. 2011 Aug;10(8):1043-1052. PMC3165453, F8

Metabolic pathways for acetyl-CoA generation in G. zeae. The pyruvate-acetaldehyde-acetate pathway has vital roles in acetyl-CoA production. The full name and locus numbers of each enzyme are as follows: PDC, pyruvate decarboxylase (FGSG_09834.3); ACS1, acetyl-CoA synthetase (FGSG_00330.3); ACS2, acetyl-CoA synthetase (FGSG_01743.3); and ACL, ATP-citrate lyase (FGSG_06039.3 and FGSG_12857.3 for each subunit).

Candidate Homo sapiens genes, from OCR of the figure and alias matching: ALDH5A1, PIMREG, ADHFE1, ALDH3B1, ALDH1A1, ALDH2, ADH7, ADH4, ALDH3A1, ALDH1A2, ADH5, ADH6, ACLY, ACSL1, ADH1A, ADH1C, PDC, ADH1B, ALDH7A1, ALDH1A3, ALDH3A2, ALDH9A1
